EC 6.3.1.6, glutamate---ethylamine ligase (SABIO-RK enzyme)
Other names: L-glutamate:ethylamine ligase (ADP-forming); N5-ethyl-L-glutamine synthetase; theanine synthetase; N5-ethylglutamine synthetase
Class: Ligases > Forming carbon-nitrogen bonds > Acid-D-ammonia (or amine) ligases (amide synthases)

Reactions measured:
- ATP + L-Glutamate + Ethylamine <-> ADP + Phosphate + N5-Ethyl-L-glutamine